2-deoxy-D-ribose 1-phosphate degradation in Listeria monocytogenes serotype 4a (strain HCC23)

Class: Carbohydrate degradation

Sub-pathway: D-glyceraldehyde 3-phosphate and acetaldehyde from 2-deoxy-alpha-D-ribose 1-phosphate
Step 1 of 2: Phosphopentomutase, gene deoB (LMHCC_0602), UniProt B8DBX2, EC 5.4.2.7
  2-deoxy-alpha-D-ribose 1-phosphate = 2-deoxy-D-ribose 5-phosphate [RHEA:27658]
  alpha-D-ribose 1-phosphate = D-ribose 5-phosphate [RHEA:18793]
  Cofactors: Mn(2+)
  Location: Cytoplasm
  Evidence for the pathway: by sequence model
Step 2 of 2: Deoxyribose-phosphate aldolase, gene deoC (LMHCC_0565), UniProt B8DBT6, EC 4.1.2.4
  2-deoxy-D-ribose 5-phosphate = D-glyceraldehyde 3-phosphate + acetaldehyde [RHEA:12821]
  Location: Cytoplasm
  Evidence for the pathway: by sequence model
